RLP24 (SGD:S000003999)
GO-CAM causal activity model. Organism: Saccharomyces cerevisiae S288C.

Annotated activities:
- RLP24 has ATPase activator activity [direct assay: PMID 23185031]
- RLP24 acts in assembly of large subunit precursor of preribosome [mutant phenotype: PMID 22735702]
- RLP24 acts in ribosomal large subunit biogenesis [mutant phenotype: PMID 11583614]
Other statements:
- RLP24 (located in nucleolus) [direct assay: PMID 20670889]
- RLP24 (part of preribosome, large subunit precursor) [high throughput direct assay: PMID 23212245]